A drug

[Properties]
Formula: C10H7N6O. K
Exact mass: 266.0318
Mol weight: 266.30

[Efficacy]
Antiallergic, Mediator release inhibitor

[Class]
Anti-allergic agent
DG01805  Mediator release inhibitor

This drug is Pemirolast potassium (JP18/USAN).
KEGG drug D01088
Also called: Alamast (TN); Alegysal (TN); Pemilaston (TN)

[Classification]
Therapeutic category of drugs in Japan > 1  Agents affecting nervous system and sensory organs > 13  Agents affecting sensory organs > 131  Ophthalmic agents > 1319  Others
Therapeutic category of drugs in Japan > 4  Agents affecting cellular function > 44  Allergic agents > 449  Miscellaneous > 4490  Miscellaneous
Classification of Japanese OTC drugs > Agents for ophthalmologic use > 64 Allergy eye drops
Classification of Japanese OTC drugs > Agents for otolaryngologic use > 69 Oral medicine for nasal inflammation
Risk category of Japanese OTC drugs > Second-class OTC drugs > Inorganic and organic chemicals > Pemirolast potassium
Drug groups > Anti-allergic agent > DG01805  Mediator release inhibitor > DG02929  Pemirolast
Drugs listed in the Japanese Pharmacopoeia > Chemicals
New drug approvals in the USA [br08319.html] > New molecular entities and new therapeutic biological products
New drug approvals in the USA, Europe and Japan [br08328.html] > Approval dates by FDA, EMA and PMDA
Rx-to-OTC switch list in Japan [br08314.html]

[Comment]
Inhibition of phospholipase C, phospholipase A2, phosphodiesterase
Therapeutic category: 1319 4490
Chemical structure group: DG02929
Product (DG02929): D01088<JP>

[Cross-references]
CAS: 100299-08-9
PubChem: 7848151
LigandBox: D01088
NIKKAJI: J153.945K
